HS3ST2: pathway-derived functional interactions
Reactome functional interaction network. Organism: Homo sapiens.

- HS3ST2 acts on [catalysis] AGRN, GPC1, GPC2, GPC3, GPC4, GPC5, GPC6, HSPG2, SDC1, SDC2, SDC3, SDC4.